MNXR205540: reaction in the MetaNetX namespace

Reaction: (15Z)-tetracosenoyl-CoA (MNXM1103643) + cholesterol (MNXM726122) = Cholest-5-En-3Beta-Yl (15Z-Tetracosenoate) (MNXM1560538) + CoA (MNXM727276)
Mass and charge balanced.
Compounds:
- (15Z)-tetracosenoyl-CoA (MNXM1103643; chebi:74128), C45H76N7O17P3S, charge -4, SMILES CCCCCCCC/C=C\CCCCCCCCCCCCCC(=O)SCCNC(=O)CCNC(=O)[C@H](O)C(C)(C)COP(=O)([O-])OP(=O)([O-])OC[C@H]1O[C@@H](N2C=NC3=C2N=CN=C3N)[C@H](O)[C@@H]1OP(=O)([O-])[O-]
- cholesterol (MNXM726122; chebi:16113), C27H46O, charge 0, SMILES CC(C)CCC[C@@H](C)[C@H]1CC[C@H]2[C@@H]3CC=C4C[C@@H](O)CC[C@]4(C)[C@H]3CC[C@]12C
- Cholest-5-En-3Beta-Yl (15Z-Tetracosenoate) (MNXM1560538; vmhM:M01465), C51H90O2, charge 0, SMILES CCCCCCCCCCCCCCCCCCC=CCCCC(=O)OC1CCC2(C)C(=CCC3C2CCC2(C)C(C(C)CCCC(C)C)CCC32)C1
- CoA (MNXM727276; chebi:57287), C21H32N7O16P3S, charge -4, SMILES CC(C)(COP(=O)([O-])OP(=O)([O-])OC[C@H]1O[C@@H](N2C=NC3=C2N=CN=C3N)[C@H](O)[C@@H]1OP(=O)([O-])[O-])[C@@H](O)C(=O)NCCC(=O)NCCS

The same reaction in each source database:
- VMH HMR_3658: cholesterol + nervonyl coenzyme A => Coenzyme A + Cholest-5-En-3Beta-Yl (15Z-Tetracosenoate)
